D-myo-inositol-3,4-bisphosphate 4-phosphohydrolase
KEGG reaction R04372

Equation:
D-myo-Inositol 3,4-bisphosphate + H2O <=> 1D-myo-Inositol 3-phosphate + Orthophosphate

Compounds:
* H2O (C00001, H2O)
* Orthophosphate (C00009, H3PO4)
* 1D-myo-Inositol 3-phosphate (C04006, C6H13O9P)
* D-myo-Inositol 3,4-bisphosphate (C04063, C6H14O12P2)

Substrate-product pairs:
* 1D-myo-Inositol 3-phosphate / D-myo-Inositol 3,4-bisphosphate (RC00078)

Pathways:
* Inositol phosphate metabolism (map00562)
* Metabolic pathways (map01100)

Modules:
* Inositol phosphate metabolism, Ins(1,3,4,5)P4 => Ins(1,3,4)P3 => myo-inositol (M00131)

Enzymes:
* phosphatidylinositol-3,4-bisphosphate 4-phosphatase (EC 3.1.3.66)

Orthologs:
* inositol polyphosphate-4-phosphatase (INPP4, K01109): human INPP4A, INPP4B
